NAD phosphorylation and dephosphorylation (MetaCyc pathway)

3 reactions in ModelSEED biochemistry, ordered through shared intermediates.

1. ATP + NAD <=> NADP + ADP + H+
  ATP:NAD+ 2'-phosphotransferase, rxn00077; EC 2.7.1.23; dG'0 -2.0 +/- 0.0 kcal/mol (openTECR)
2. H2O + NADP => NAD + Phosphate
  NADP+ 2'-phosphohydrolase, rxn00088; EC 3.1.3.-, 3.1.3.2; dG'0 -5.0 +/- 2.1 kcal/mol (dGPredictor)
3. NADH [inside] + NADP [inside] + H+ [outside] <=> NAD [inside] + NADPH [inside] + H+ [inside]
  TRANS-RXN0-277.cp, rxn27378; EC 1.6.1.2, 7.1.1.1; dG'0 -0.0 +/- 0.1 kcal/mol (eQuilibrator)

Classes: NAD Metabolism; Cofactor, Prosthetic Group, Electron Carrier, and Vitamin Biosynthesis

Contains: NAD phosphorylation and transhydrogenation